Pathway: 5-phospho-alpha-D-ribose 1-diphosphate biosynthesis
Organism: Streptococcus pyogenes serotype M18 (strain MGAS8232)

Class: Metabolic intermediate biosynthesis

Sub-pathway: 5-phospho-alpha-D-ribose 1-diphosphate from D-ribose 5-phosphate (route I)
Step 1 of 1: Ribose-phosphate pyrophosphokinase 1, gene prs1 (spyM18_0021), UniProt P65245, EC 2.7.6.1
  D-ribose 5-phosphate + ATP = 5-phospho-alpha-D-ribose 1-diphosphate + AMP + H(+) [RHEA:15609]
  Cofactors: Mg(2+)
  Location: Cytoplasm
  Evidence for the pathway: by sequence model
Step 1 of 1: Putative ribose-phosphate pyrophosphokinase 2, gene prs2 (spyM18_1084), UniProt Q8P137, EC 2.7.6.1
  D-ribose 5-phosphate + ATP = 5-phospho-alpha-D-ribose 1-diphosphate + AMP + H(+) [RHEA:15609]
  Cofactors: Mg(2+)
  Location: Cytoplasm
  Function: Involved in the biosynthesis of the central metabolite phospho-alpha-D-ribosyl-1-pyrophosphate (PRPP) via the transfer of pyrophosphoryl group from ATP to 1-hydroxyl of ribose-5-phosphate (Rib-5-P).
  Evidence for the pathway: by sequence model
